6,7-dimethyl-8-ribityllumazine synthase (gene RIBH, UniProt Q9ZN56, HMDBP13893); also called DMRL synthase, LS, Lumazine synthase

Organism: Helicobacter pylori J99
EC: 2.5.1.78
Specific function: Catalyzes the formation of 6,7-dimethyl-8-ribityllumazine by condensation of 5-amino-6-(D-ribitylamino)uracil with 3,4-dihydroxy-2-butanone 4-phosphate. This is the penultimate step in the biosynthesis of riboflavin.
Domains: DMRL_synthase (PF00885)

Associated metabolites
Lumazine

Pathways
Biosynthesis of cofactors (map01240); Biosynthesis of secondary metabolites (map01110); riboflavin biosynthesis; Riboflavin metabolism (map00740)

Gene Ontology
Biological process: riboflavin biosynthetic process
Cellular component: riboflavin synthase complex
Molecular function: 6,7-dimethyl-8-ribityllumazine synthase activity

References
PMID 9923682